Reaction: Ferrioxamine-B-fe [side 1] = Ferrioxamine-B-fe [side 2]
Mass and charge balanced. Transport between compartments.

The same reaction in each source database:
- BiGG: Ferrioxamine-B-fe [model boundary] = Ferrioxamine-B-fe [extracellular]
- BiGG: Ferrioxamine-B-fe [periplasm] = Ferrioxamine-B-fe [extracellular]

Names: Ferrioxamine B fe exchange; Ferrioxamine B fe transport via diffusion extracellular to periplasm

Source identifiers: BiGG EX_feroxBfe_e, BiGG FEROXBFEtex
MetaNetX MNXR99566
